Hydrocortisone
Papio, Comparative Toxicogenomics Database, MeSH D006854

Effects on cell and tissue processes:
- Hydrocortisone results in increased regulation of blood pressure, in Cardiovascular System (PMID 11919326)
